phosphinomethylisomalate (cpd23074) in ModelSEED biochemistry

formula C5H6O7P, charge -3, mass 212.0; SMILES O=C([O-])C(O)C(C[PH](=O)[O-])C(=O)[O-]; InChIKey RZQCPFXISXNJHP-UHFFFAOYSA-K

Synonyms: 2-hydroxy-3-(hydroxyphosphonoylmethyl)butanedioate; 2-hydroxy-3-{[oxido(oxo)-lambda(5)-phosphanyl]methyl}butanedioate; 3-(hydroxyphosphonoylmethyl)malate

MetaCyc CPD-11744; ChEBI 131650

Formed in:
- 2-Phosphinomethylmalate <=> phosphinomethylisomalate (rxn21143, EC 4.2.1.166)
- H2O + 2-(phosphinatomethylidene)butanedioate <=> phosphinomethylisomalate (rxn41711)
Consumed in:
- phosphinomethylisomalate => CO2 + H+ + 4-(Hydroxyphosphinyl)-2-oxobutyric acid (rxn21144)
- H+ + Acceptor + phosphinomethylisomalate <=> CO2 + 4-(Hydroxyphosphinyl)-2-oxobutyric acid + Donor-H2 (rxn42855)